A drug

Properties:
Formula: C6H8N4O4
Exact mass: 200.0546
Mol weight: 200.15

Efficacy:
Antiprotozoal

Class:
Antiparasitic
DG01884  Imidazole antiprotozoal

Name of this drug: Ronidazole (USAN)
KEGG drug D05752

Classification:
Drug groups > Antiparasitic > DG01884  Imidazole antiprotozoal

Comment:
Nitroimidazole derivative

Cross-references:
CAS: 7681-76-7
PubChem: 47207413
ChEBI: 141154
LigandBox: D05752
NIKKAJI: J2.265I
